Mir874 (MGI:MGI:3718564)
Organism: Mus musculus
Type: Gene Ontology causal activity model

Annotated activities:
- Mir874 has mRNA 3'-UTR binding [PMID 24462679]
- Mir874 acts causally upstream of or within regulation of membrane permeability [PMID 24462679]
- Mir874 acts causally upstream of or within negative regulation of gene expression [PMID 24462679]
- Mir874 acts causally upstream of or within response to ischemia [PMID 24462679]
- Mir874 acts causally upstream of or within cellular response to hypoxia [PMID 24462679]
- Mir874 acts causally upstream of or within miRNA-mediated post-transcriptional gene silencing [PMID 24462679]
- Mir874 acts causally upstream of or within establishment of endothelial intestinal barrier [PMID 24462679]